Oxidative phosphorylation in Acinetobacter baumannii AYE
Subsystem of Curated model of A. baumannii AYE (BioModels MODEL2406250007), a genome-scale metabolic model of Acinetobacter baumannii AYE. It holds 7 reactions and 30 genes.

- 2 H+ [cytosol] + 0.5 O2 [cytosol] + Ubiquinol-8 [cytosol] → H2O [cytosol] + 2 H+ [extracellular space] + Ubiquinone-8 [cytosol]. Cytochrome oxidase bd (ubiquinol-8: 2 protons), encoded by ABAYE_RS07335 and ABAYE_RS07340 and ABAYE_RS07345 and ABAYE_RS07350 and ABAYE_RS07355 and ((ABAYE_RS08505 and ABAYE_RS08510) or (ABAYE_RS11260 and ABAYE_RS11265)). MetaNetX MNXR97031.
- H2O + Diphosphate → H+ + 2 Phosphate in the cytosol. Inorganic diphosphatase (EC 3.6.1.1), encoded by ABAYE_RS18235. Rhea 24577, 24576; KEGG R00004; MetaNetX MNXR100808.
- ATP + Phosphate ⇌ ADP + Diphosphate in the cytosol. Polyphosphate kinase, encoded by ABAYE_RS13985.
- FADH2 + Ubiquinone-8 → FAD + Ubiquinol-8 in the cytosol. Succinate dehyrdogenase, encoded by ABAYE_RS04415 and ABAYE_RS04420 and ABAYE_RS04425 and sdhB. MetaNetX MNXR104630.
- H+ + Menaquinone 8 + NADH → Menaquinol 8 + NAD+ in the cytosol. NADH dehydrogenase (menaquinone-8 & 0 protons), encoded by ABAYE_RS15195 and ABAYE_RS15200 and ABAYE_RS15205 and ABAYE_RS15210 and ABAYE_RS15215 and ABAYE_RS15220 and ABAYE_RS15225 and ABAYE_RS15230 and ABAYE_RS15235 and ABAYE_RS15240 and ABAYE_RS15245 and ABAYE_RS15250 and ABAYE_RS15255 and (ABAYE_RS05400 or ABAYE_RS08995). Rhea 29243, 29246; MetaNetX MNXR101863.
- 2-Demethylmenaquinone 8 + H+ + NADH → 2-Demethylmenaquinol 8 + NAD+ in the cytosol. NADH dehydrogenase (demethylmenaquinone-8 & 0 protons), encoded by ABAYE_RS15195 and ABAYE_RS15200 and ABAYE_RS15205 and ABAYE_RS15210 and ABAYE_RS15215 and ABAYE_RS15220 and ABAYE_RS15225 and ABAYE_RS15230 and ABAYE_RS15235 and ABAYE_RS15240 and ABAYE_RS15245 and ABAYE_RS15250 and ABAYE_RS15255 and (ABAYE_RS05400 or ABAYE_RS08995). Rhea 30509, 30510; MetaNetX MNXR101876.
- H+ + NADH + Ubiquinone-8 → NAD+ + Ubiquinol-8 in the cytosol. NADH dehydrogenase (ubiquinone-8 ), encoded by ABAYE_RS15195 and ABAYE_RS15200 and ABAYE_RS15205 and ABAYE_RS15210 and ABAYE_RS15215 and ABAYE_RS15220 and ABAYE_RS15225 and ABAYE_RS15230 and ABAYE_RS15235 and ABAYE_RS15240 and ABAYE_RS15245 and ABAYE_RS15250 and ABAYE_RS15255 and (ABAYE_RS05400 or ABAYE_RS08995). Rhea 29109, 29107; MetaNetX MNXR101872.

Genes: ABAYE_RS07335, ABAYE_RS07340, ABAYE_RS07345, ABAYE_RS07350, ABAYE_RS07355, ABAYE_RS08505, ABAYE_RS08510, ABAYE_RS11260, ABAYE_RS11265, ABAYE_RS18235, ABAYE_RS13985, ABAYE_RS04415, ABAYE_RS04420, ABAYE_RS04425, sdhB, ABAYE_RS15195, ABAYE_RS15200, ABAYE_RS15205, ABAYE_RS15210, ABAYE_RS15215, ABAYE_RS15220, ABAYE_RS15225, ABAYE_RS15230, ABAYE_RS15235, ABAYE_RS15240, ABAYE_RS15245, ABAYE_RS15250, ABAYE_RS15255, ABAYE_RS05400, ABAYE_RS08995